Curated chemical-gene interactions, Comparative Toxicogenomics Database
Organism: organism not stated

Interactions in context:
- the compound binds to and results in increased activity of ESR1 protein (PMID 15845917)

Compound: myelin proteolipid protein (139-151) (MeSH C435023)
